MNXR168961: lipid A phosphoethanolamine transferase

Reaction: a 1,2-diacyl-sn-glycero-3-phosphoethanolamine + H(+) + lipid A hexaacyl 1-(2-aminoethyl diphosphate) (E. coli) = a 1,2-diacyl-sn-glycerol + lipid A 1,4'-bis(2-aminoethyl diphosphate) (E. coli)
Mass and charge balanced.
EC numbers: 2.7.8.43 (lipid A phosphoethanolamine transferase)

The same reaction in each source database:
- Rhea 46904: lipid A hexaacyl 1-(2-aminoethyl diphosphate) (E. coli) + a 1,2-diacyl-sn-glycero-3-phosphoethanolamine + H(+) = lipid A 1,4'-bis(2-aminoethyl diphosphate) (E. coli) + a 1,2-diacyl-sn-glycerol
